Lipoprotein biosynthesis (signal peptide cleavage) in Streptococcus agalactiae serotype V (strain ATCC BAA-611 / 2603 V/R)

Class: Protein modification

Member: Lipoprotein signal peptidase, gene lspA (SAG1366), UniProt Q8DYV7, EC 3.4.23.36
  Release of signal peptides from bacterial membrane prolipoproteins. Hydrolyzes -Xaa-Yaa-Zaa-|-(S,diacylglyceryl)Cys-, in which Xaa is hydrophobic (preferably Leu), and Yaa (Ala or Ser) and Zaa (Gly or Ala) have small, neutral side chains.
  Location: Cell membrane; Multi-pass membrane protein
  Evidence for the pathway: by sequence model
